MNXR191880: 2-hydroxymuconate tautomerase

Reaction: (2E)-2-hydroxypenta-2,4-dienoate (MNXM1107795) = compound 0105271 (MNXM1112489)
Mass and charge balanced.
Compounds:
- (2E)-2-hydroxypenta-2,4-dienoate (MNXM1107795; chebi:60886), C5H5O3, charge -1, SMILES C=C/C=C(/O)C(=O)[O-]
- compound 0105271 (MNXM1112489; envipathM:650babc9-9d68-4b73-9332-11972ca26f7b/compound/20eeba71-192f-4b54-9525-6f2b8dabbb40), C5H5O3, charge -1, SMILES CC=CC(=O)C(=O)[O-]
EC numbers: 5.3.2.6 (2-hydroxymuconate tautomerase)

The same reaction in each source database:
- SABIO-RK 14755: (2E)-2-Hydroxypenta-2,4-dienoic acid = 2-Oxopent-3-enoate
